3,3',4,5'-tetrahydroxystilbene
Mus musculus, Comparative Toxicogenomics Database, MeSH C041525

3,3',4,5'-tetrahydroxystilbene results in increased activity of protein:
- Nfe2l2 (PMID 23712764)

3,3',4,5'-tetrahydroxystilbene results in increased localization of protein:
- Slc2a4 (PMID 22579688)

Interactions in context:
- 3,3',4,5'-tetrahydroxystilbene inhibits the reaction [[Dexamethasone co-treated with 1-Methyl-3-isobutylxanthine co-treated with INS protein] results in increased expression of CEBPA mRNA] (PMID 22298784)
- 3,3',4,5'-tetrahydroxystilbene inhibits the reaction [[Dexamethasone co-treated with 1-Methyl-3-isobutylxanthine co-treated with INS protein] results in increased expression of CEBPA protein] (PMID 22298784)
- 3,3',4,5'-tetrahydroxystilbene inhibits the reaction [[Dexamethasone co-treated with 1-Methyl-3-isobutylxanthine co-treated with INS protein] results in increased expression of CEBPB mRNA] (PMID 22298784)
- 3,3',4,5'-tetrahydroxystilbene promotes the reaction [Lipopolysaccharides results in increased expression of CEBPB protein] (PMID 17316017)
- 3,3',4,5'-tetrahydroxystilbene inhibits the reaction [Lipopolysaccharides results in increased expression of CEBPG mRNA] (PMID 17316017)
- 3,3',4,5'-tetrahydroxystilbene inhibits the reaction [Lipopolysaccharides results in increased expression of CEBPG protein] (PMID 17316017)
- 3,3',4,5'-tetrahydroxystilbene inhibits the reaction [EGF protein results in increased expression of STAT3 mRNA] (PMID 18995957)
- [3,3',4,5'-tetrahydroxystilbene results in increased activity of NFE2L2 protein] which results in increased activity of HMOX1 protein (PMID 23712764)
- [3,3',4,5'-tetrahydroxystilbene results in increased activity of NFE2L2 protein] which results in increased expression of HMOX1 protein (PMID 23712764)
- HMOX1 protein affects the susceptibility to 3,3',4,5'-tetrahydroxystilbene (PMID 23712764)
- 3,3',4,5'-tetrahydroxystilbene inhibits the reaction [Dextran Sulfate results in increased activity of IKBKB protein] (PMID 20155626)
- 3,3',4,5'-tetrahydroxystilbene inhibits the reaction [beta-Glucans results in increased expression of IL6 protein] (PMID 17572156)
- 3,3',4,5'-tetrahydroxystilbene inhibits the reaction [[Dexamethasone co-treated with 1-Methyl-3-isobutylxanthine co-treated with INS protein] results in increased expression of PPARG mRNA] (PMID 22298784)
- 3,3',4,5'-tetrahydroxystilbene inhibits the reaction [[Dexamethasone co-treated with 1-Methyl-3-isobutylxanthine co-treated with INS protein] results in increased expression of PPARG protein] (PMID 22298784)
- 3,3',4,5'-tetrahydroxystilbene inhibits the reaction [[Dexamethasone co-treated with 1-Methyl-3-isobutylxanthine co-treated with INS protein] results in increased phosphorylation of INSR protein] (PMID 22298784)
- 3,3',4,5'-tetrahydroxystilbene inhibits the reaction [[Dexamethasone co-treated with 1-Methyl-3-isobutylxanthine co-treated with INS protein] results in increased phosphorylation of IRS1 protein] (PMID 22298784)
- 3,3',4,5'-tetrahydroxystilbene results in decreased susceptibility to [Dexamethasone co-treated with 1-Methyl-3-isobutylxanthine co-treated with INS protein] (PMID 22298784)
- 3,3',4,5'-tetrahydroxystilbene inhibits the reaction [Dextran Sulfate results in increased activity of MAPK1 protein] (PMID 20155626)
- 3,3',4,5'-tetrahydroxystilbene inhibits the reaction [Dextran Sulfate results in increased activity of MAPK3 protein] (PMID 20155626)
- 3,3',4,5'-tetrahydroxystilbene inhibits the reaction [Dextran Sulfate results in increased expression of NOS2 protein] (PMID 20155626)
- 3,3',4,5'-tetrahydroxystilbene inhibits the reaction [Lipopolysaccharides results in increased activity of NOS2 protein] (PMID 12628514)
- 3,3',4,5'-tetrahydroxystilbene results in increased activity of and results in increased phosphorylation of SIRT1 protein (PMID 34216621)
- [3,3',4,5'-tetrahydroxystilbene results in increased localization of SLC2A4 protein] which results in increased uptake of Glucose (PMID 22579688)
- 3,3',4,5'-tetrahydroxystilbene inhibits the reaction [Dextran Sulfate results in increased phosphorylation of and results in increased activity of STAT3 protein] (PMID 20155626)
- 3,3',4,5'-tetrahydroxystilbene inhibits the reaction [beta-Glucans results in increased expression of TNF protein] (PMID 17572156)

Effects on cell and tissue processes:
- 3,3',4,5'-tetrahydroxystilbene results in decreased cell population proliferation, in Osteoblasts, Cell Line (PMID 18957057)
- 3,3',4,5'-tetrahydroxystilbene inhibits the reaction [INS1 protein results in increased lipid biosynthetic process], in Adipocytes, Cells, Cultured (PMID 27475863)
- 3,3',4,5'-tetrahydroxystilbene inhibits the reaction [1-Methyl-3-isobutylxanthine results in increased lipid catabolic process], in Adipocytes, Cells, Cultured (PMID 27475863)
- 3,3',4,5'-tetrahydroxystilbene results in decreased lipid catabolic process, in Adipocytes, Cells, Cultured (PMID 27475863)
- [[3,3',4,5'-tetrahydroxystilbene results in increased activity of NFE2L2 protein] which results in increased expression of HMOX1 protein] which affects negative regulation of neuron death, in Hippocampus, Neurons, Cell Line (PMID 23712764)
- 3,3',4,5'-tetrahydroxystilbene inhibits the reaction [Amino Acids, Peptides, and Proteins affects positive regulation of neuron death], in Hippocampus, Neurons, Cell Line (PMID 23712764)
- 3,3',4,5'-tetrahydroxystilbene inhibits the reaction [Amino Acids, Peptides, and Proteins affects positive regulation of reactive oxygen species biosynthetic process], in Hippocampus, Neurons, Cell Line (PMID 23712764)
- 3,3',4,5'-tetrahydroxystilbene inhibits the reaction [Amino Acids, Peptides, and Proteins affects response to oxidative stress], in Hippocampus, Neurons, Cell Line (PMID 23712764)
